Mrgpra3 (MGI:MGI:2684085)
Organism: Mus musculus
Type: Gene Ontology causal activity model

Annotated activities:
- Mrgpra3 acts causally upstream of or within chemosensory behavior [PMID 23000623]